Biotransformation rule bt0304: 2,4,6-Trinitrophenol derivative -> 2,4,6-Trinitrophenol hydride complex derivative (EAWAG-BBD)

2,4-Dinitrophenol derivative -> 2,4-Dinitrophenol hydride complex derivative
Aerobic Likelihood: Unlikely
EAWAG-BBD Reaction(s):
- 2,4-Dinitrophenol ([O-]c1ccc(cc1[N+]([O-])=O)[N+]([O-])=O) + H- => 2,4-DNP Hydride Meisenheimer complex ([O-][N+]([O-])=C1CC(C(=O)C=C1)=[N+]([O-])[O-]); catalysed by hydride transferase 2 (EC 1.3.99.-); reference: Hofmann KW, Knackmuss HJ, Heiss G. Appl Environ Microbiol (2004) 70(5): 2854-60.
- 2,4,6-Trinitrophenol ([O-]c1c(cc(cc1[N+]([O-])=O)[N+]([O-])=O)[N+]([O-])=O) + H- => TNP Hydride Meisenheimer complex ([O-][N+]([O-])=C1CC(C(=O)C(=C1)[N+]([O-])=O)=[N+]([O-])[O-]); catalysed by hydride transferase 2 (EC 1.3.99.-); reference: Heiss G, Hofmann KW, Trachtmann N, Walters DM, Rouviere P, Knackmuss HJ. Microbiology (2002) 148(Pt 3): 799-806.
Comments:
Hydride transfer reaction for di- and tri-nitrophenol derivatives. This rule is part of the di- and trinitrophenol pathway super rule (bt0378).